Curated chemical-gene interactions, Comparative Toxicogenomics Database
Organism: Rattus norvegicus

Interactions in context:
- [the compound co-treated with Pravastatin] affects the expression of ABCA1 mRNA (PMID 17526932)
- [the compound co-treated with Pravastatin] affects the expression of ABCA1 protein (PMID 17526932)
- [[the compound co-treated with Pravastatin] results in increased expression of ABCA1 protein] which results in decreased abundance of Cholesterol (PMID 17526932)

Compound: colestimide (MeSH C417427)
